Fatty acid biosynthesis      (octadecanoic acid; c18:0) in Acinetobacter baumannii AYE
Subsystem of Curated model of A. baumannii AYE (BioModels MODEL2406250007), a genome-scale metabolic model of Acinetobacter baumannii AYE. It holds 1 reaction and 8 genes.

1. OCTACP
   Acetyl-ACP + 8 Malonyl-[acyl-carrier protein] + 16 NADPH → 8 Acyl carrier protein + 8 CO2 + 16 NADP+ + Octanoyl acyl carrier protein  (cytosol)
   Genes: ABAYE_RS07935 or ABAYE_RS08850 or ABAYE_RS11380 or (ABAYE_RS14915 and ABAYE_RS16180 and ABAYE_RS14690 and ABAYE_RS12850 and ABAYE_RS08270)

Genes: ABAYE_RS07935, ABAYE_RS08850, ABAYE_RS11380, ABAYE_RS14915, ABAYE_RS16180, ABAYE_RS14690, ABAYE_RS12850, ABAYE_RS08270